Candidate Homo sapiens genes, from OCR of the figure and alias matching: EPS15, HDC, GP2
Candidate Mus musculus genes, from OCR of the figure and alias matching: Eps15, Rab7, Hdc, Gp2

Caption: JUNV entry to the cell. JUNV uses hTrf1 (human Transferrin receptor 1) as its main receptor to enter the cell, but, under certain constraints, it utilizes alternative ports of entry. As noncanonical receptors, JUNV uses: (i) hTIM-1 phosphatidylserine receptor; (ii) lectin receptors, such as hDC-SIGN and hL-SIGN; (iii) voltage-gated calcium channels (VGCCs). Thereafter, JUNV is internalized through a clathrin-mediated endocytic pathway, which is dependent on dynamin II and EPS15 proteins, and the PI3K/Akt signaling pathway is early activated. Then, JUNV travels through the cellular endocytic pathway, specifically from Rab5-early (pH = 6.2–6.5) to Rab7-late (pH = 5.0–6.0) endosomes. Endosomal acidification is a necessary event to fulfill virus internalization and vacuolar-proton ATPases (V-ATPases), which acidify endosomes by pumping protons across membranes, strongly contributing to this process. Low pH triggers conformational changes in the arenavirus glycoprotein (GP), resulting in the exposure of a specific motif within the GP2 subunit that mediates fusion of the virion with host cell membranes. This enables the release of the viral content into the cytoplasm. TIM-1: T-cell immunoglobulin and mucin-domain 1; hDC-SIGN: human dendritic cell-specific intercellular adhesion molecule-3 grabbing nonintegrin; hL-SIGN: liver/lymph node-specific ICAM-3-grabbing nonintegrin; EPS15: epidermal growth factor receptor substrate 15.
Paper: The Virus–Host Interplay in Junín Mammarenavirus Infection. Giovanna Lucrecia Gallo, et al. Viruses. 2022 Jun;14(6):1134. PMC9228484, F1
Pathway figure: Virus–Host Interplay in Junín Mammarenavirus Infection
